# probable transcriptional regulator (PA2488)

Organism: Pseudomonas aeruginosa PAO1
Location: Cytoplasmic
General function: regulation of transcription, DNA-templated
Specific function: sequence-specific DNA binding, DNA binding, sequence-specific DNA binding transcription factor activity

## Gene Ontology
Function: sequence-specific DNA binding; DNA binding; sequence-specific DNA binding transcription factor activity
Process: regulation of transcription, DNA-templated